CDN1163
Homo sapiens, Comparative Toxicogenomics Database, MeSH C000609635

Interactions in context:
- CDN1163 inhibits the reaction [[Cadmium Chloride results in increased abundance of Cadmium] which results in increased expression of MTTP protein] (PMID 34516972)

Effects on cell and tissue processes:
- CDN1163 inhibits the reaction [[[Cadmium Chloride results in increased abundance of Cadmium] which affects triglyceride metabolic process] which results in increased abundance of and results in increased secretion of Triglycerides], in Hep G2 Cells (PMID 34516972)
